Pathway: protein lipoylation via endogenous pathway
Organism: Edwardsiella ictaluri (strain 93-146)

Class: Protein modification

Sub-pathway: protein N(6)-(lipoyl)lysine from octanoyl-[acyl-carrier-protein]
Step 2 of 2: Lipoyl synthase, gene lipA (NT01EI_2948), UniProt C5BGD9, EC 2.8.1.8
  [[Fe-S] cluster scaffold protein carrying a second [4Fe-4S](2+) cluster] + N(6)-octanoyl-L-lysyl-[protein] + 2 oxidized [2Fe-2S]-[ferredoxin] + 2 S-adenosyl-L-methionine + 4 H(+) = [[Fe-S] cluster scaffold protein] + N(6)-[(R)-dihydrolipoyl]-L-lysyl-[protein] + 4 Fe(3+) + 2 hydrogen sulfide + 2 5'-deoxyadenosine + 2 L-methionine + 2 reduced [2Fe-2S]-[ferredoxin] [RHEA:16585]
  Cofactors: [4Fe-4S] cluster
  Location: Cytoplasm
  Evidence for the pathway: by sequence model
